One subsystem of Casini2022 - Methanothermobacter marburgensis Marburg (BioModels MODEL2211290003), a genome-scale metabolic model of Methanothermobacter marburgensis str. Marburg: 2 reactions and 1 gene.

1. Methylglyoxal synthase, EC 4.2.3.-
   D-Glyceraldehyde 3-phosphate, Glyceraldehyde 3-phosphate → enolaldehyde + Phosphate  (cytosol)
   Genes: ISG34_07060
   KEGG R01016

2. spotaneous enolaldehyde to methylglyoxal
   enolaldehyde → Methylglyoxal, Pyruvaldehyde, 2-Oxopropanal  (cytosol)
   KEGG R01016

Subsystem: Amino Acids (Phenylalanine, tyrosine and tryptophan), 3-dehydroquinate biosynthesis II